OptFlux repository model iCyj826: arsenic detoxification (mammals)
Organism: an organism that the file does not name
2 reactions and 2 genes.
The model file names no subsystems; reactions are grouped by the subsystem or pathway that their identifiers have in BiGG, VMH, KEGG or MetaCyc, so a group may be only a fragment of its pathway.

1. arsenite transporter via uniport
   Arsenite [cytosol] => Arsenite [periplasm]
   Genes: Cyan7822_5307 or Cyan7822_1509

2. arsenite transport via diffusion (extracellular to periplasm)
   Arsenite [extracellular] <=> Arsenite [periplasm]